2-amino-3-methyl-9H-pyrido(2,3-b)indole
Bos taurus, Comparative Toxicogenomics Database, MeSH C017821

2-amino-3-methyl-9H-pyrido(2,3-b)indole results in decreased activity of protein:
- PARP1 (PMID 17072025)
